One subsystem of Staphylococcus aureus N315 (BioModels MODEL2007150001), a genome-scale metabolic model of Staphylococcus aureus: 8 reactions and 6 genes.
The model assigns no subsystems; reactions are grouped by the KEGG pathway of their KEGG reaction, so a group may be only a fragment of its pathway.

- Spermidine + Oxygen + H2O <=> 1,3-Diaminopropane + 4-Aminobutyraldehyde + Hydrogen peroxide in the cytosol. Spermidine:(acceptor) oxidoreductase (EC 1.5.3.14, 1.5.99.6), no gene assigned.
- 4-Aminobutyraldehyde + NAD+ + H2O <=> 4-Aminobutanoate + NADH + H+ in the cytosol. 4-aminobutanal:NAD+ 1-oxidoreductase (EC 1.2.1.3, 1.2.1.19, 1.2.1.-), encoded by SA0162 or SA1736 or SA1924.
- Carnosine + H2O <=> beta-Alanine + L-Histidine in the cytosol. Nalpha-(beta-alanyl)-L-histidine hydrolase (EC 3.4.13.18, 3.4.13.20), no gene assigned.
- beta-Alanine + 2-Oxoglutarate <=> 3-Oxopropanoate + L-Glutamate in the cytosol. 3-Aminopropanoate:2-oxoglutarate aminotransferase (EC 2.6.1.19, 2.6.1.55), encoded by SA2397.
- 3-Ureidopropionate + H2O <=> beta-Alanine + CO2 + Ammonia in the cytosol. N-Carbamoyl-beta-alanine amidohydrolase (EC 3.5.1.6), no gene assigned.
- L-Aspartate <=> beta-Alanine + CO2 in the cytosol. L-Aspartate 1-carboxy-lyase (EC 4.1.1.11, 4.1.1.15), encoded by SA2390.
- ATP + (R)-Pantoate + beta-Alanine <=> AMP + Diphosphate + Pantothenate in the cytosol. (R)-Pantoate:beta-alanine ligase (AMP-forming) (EC 6.3.2.1), encoded by SA2391.
- 3-Hydroxypropionyl-CoA <=> Propenoyl-CoA + H2O in the cytosol. 3-Hydroxypropionyl-CoA hydro-lyase (EC 4.2.1.17, 4.2.1.116, 4.2.1.-), no gene assigned.

Genes: SA0162, SA1736, SA1924, SA2397, SA2390, SA2391

Subsystem: beta-Alanine metabolism